Pathway: protoheme biosynthesis
Organism: Brucella suis (strain ATCC 23445 / NCTC 10510)

Class: Porphyrin-containing compound metabolism

Sub-pathway: protoheme from protoporphyrin-IX
Step 1 of 1: Ferrochelatase, gene hemH (BSUIS_B0081), UniProt A9WXE2, EC 4.98.1.1
  heme b + 2 H(+) = protoporphyrin IX + Fe(2+) [RHEA:22584]
  Location: Cytoplasm
  Evidence for the pathway: by sequence model
